Pathway figure: Mitochondrial metabolism in CD8⁺ T cell immune response and dysfunction
Paper: Mitochondrial Regulation of CD8⁺ T Cells: Mechanisms and Therapeutic Modulation. Xu Chen, et al. Adv Sci (Weinh). 2025 Aug;12(32). PMC12407280, F4
Possible Homo sapiens genes, matched automatically to the figure's text: IFNG, CD38, HK1, CGAS

Caption: Mitochondrial metabolism in CD8⁺ T cell immune response and dysfunction. A) IL‐2 and IL‐21 orchestrate CD8⁺ T cell differentiation by modulating metabolic pathways. IL‐2 promotes glycolysis, while IL‐21 enhances OXPHOS, favoring memory CD8⁺ T cell formation and antitumor immunity. LDH downregulation shifts metabolism toward OXPHOS, supporting long‐term T‐cell persistence. B) TCR activation triggers metabolic reprogramming in CD8⁺ T cells, enhancing OXPHOS and ATP production through PDHK1‐mediated pyruvate metabolism, thereby promoting cytokine synthesis and proliferation. C) Memory CD8⁺ T cells rely on mitochondrial metabolism, with HK1‐VDAC interactions regulating glucose flux toward OXPHOS at the mitochondria‐ER junction. mTORC2‐AKT‐GSK3β signaling further enhances ATP generation and sustains T cell longevity. D) In melanoma, CD8⁺ TILs depend on OXPHOS for energy production. Enolase inhibition disrupts glycolysis, impairing metabolic flexibility and T‐cell function. E) In idiopathic pulmonary fibrosis, mtDNA leakage activates the cGAS‐STING‐IRF3 pathway, driving type I IFN responses in CD8⁺ T cells. (F) In metastatic pleural effusions, chronic antigen stimulation and inflammatory signals induce CD38 expression, leading to mitochondrial dysfunction, loss of mitochondrial membrane potential, and reduced IFN‐γ production, contributing to CD8⁺ T cell dysfunction
